MNXR196651: phenyl-N-(sulfonatooxy)methanimidothioate sulfate-lyase (benzylthiocyanate-forming)

Reaction: (Z)-phenyl-N-(sulfonatooxy)methanimidothioate = benzyl thiocyanate + sulfate
Mass and charge balanced.
EC numbers: 4.8.1.7 (phenyl-N-(sulfonatooxy)methanimidothioate sulfolyase)

The same reaction in each source database:
- KEGG R13132 (phenyl-N-(sulfonatooxy)methanimidothioate sulfate-lyase (benzylthiocyanate-forming)): Phenyl-N-(sulfonatooxy)methanimidothioate <=> Benzyl thiocyanate + Sulfate
- MetaCyc RXN-12026: phenyl-N-(sulfonatooxy)methanimidothioate => benzylthiocyanate + sulfate
- Rhea 69312: (Z)-phenyl-N-(sulfonatooxy)methanimidothioate = benzyl thiocyanate + sulfate
